Enzyme: HECTD3
Organism: Homo sapiens
Modification: polyubiquitination
Protein name: E3 ubiquitin-protein ligase HECTD3

Substrates and sites (the sources may list a subunit or partner of the modifying enzyme):
- CASP8: Lys231 [SIGNOR; PMID 24287696]